Proposed modes of mechanism of action of AZD5582 in OSCC
High TNF and NF-κB Pathway Dependency Are Associated with AZD5582 Sensitivity in OSCC via CASP8-Dependent Apoptosis. Annie Wai Yeeng Chai, et al. Cancer Res Commun. 2024 Nov;4(11). PMC11551840, F6

Proposed modes of mechanism of action of AZD5582 in OSCC. A, Upon activation by external death stimuli such as TNF, cIAP1/2 in OSCC trigger ubiquitination of RIP1, disabling its binding with FADD and CASP8 in the formation of ripoptosome complex, thereby preventing apoptosis. Likewise, necrosome formation is also inhibited. By contrast, cIAP1/2 promotes the ubiquitination cascade of LUBAC and IKK complexes, activating the NF-κB canonical signaling pathway, promoting cell survival. B, In the presence of high levels of TNF, AZD5582 degrades cIAP1/2, thereby preventing it from ubiquitinating RIP1. RIP1 forms the ripoptosome complex with FADD and CASP8, leading to cell death via apoptosis. Necroptosis is inhibited in the presence of CASP8, but on the contrary, if functional CASP8 is absent, the RIP1–RIP3–MLKL complex may lead to cell death via necroptosis. On the other hand, the NF-κB canonical signaling pathway is inhibited in the absence of cIAP1/2, impairing OSCC cell survival. TAB - TGF-Beta Activated Kinase 1 (MAP3K7) Binding Protein

Candidate Homo sapiens genes, from OCR of the figure and alias matching: TNF, RNF31, TRADD, TRAF2, FADD, CASP8, MLKL
